ARHGAP10 (Homo sapiens): relations recorded in Comparative Toxicogenomics Database
Pathway Commons computed the links between genes from records about chemicals. Many just mean that two genes share a chemical or a treatment in the cited papers.

ARHGAP10 is affected by (-)-epigallocatechin 3-gallate [PMID 22079256]; Arsenic [PMID 25304211]; CGP 52608 [PMID 28238834]; N(alpha)-methyl-L-tryptophan [PMID 31054353]; Vitamin E [PMID 19244175]; aflatoxin B1 [PMID 22100608, 28458013]; benzo[a]pyrene [PMID 27901495]; calcitriol [PMID 16002434]; chromium(6+) [PMID 30690063]; cisplatin [PMID 19561079]; doxorubicin [PMID 29803840]; ethylparaben [PMID 37690743]; methyl methanesulfonate [PMID 23649840]; potassium chromate [PMID 22079256, 22714537]; triclosan [PMID 30510588]; venlafaxine hydrochloride [PMID 16341940].
ARHGAP10 is in a complex with RORA.